Ush1c (MGI:MGI:1919338)
Organism: Mus musculus
Type: Gene Ontology causal activity model

Annotated activities:
- Ush1c acts causally upstream of or within neuromuscular process controlling balance [mutant phenotype: PMID 14519688]
- Ush1c acts causally upstream of or within sensory perception of sound [mutant phenotype: PMID 14519688]
- Ush1c acts causally upstream of or within parallel actin filament bundle assembly [direct assay: PMID 12485990]
- Ush1c acts causally upstream of or within inner ear auditory receptor cell differentiation [mutant phenotype: PMID 14519688]
- Ush1c acts causally upstream of or within actin filament bundle assembly [direct assay: PMID 12485990]
- Ush1c acts causally upstream of or within inner ear morphogenesis [mutant phenotype: PMID 14519688]
- Ush1c acts causally upstream of or within inner ear receptor cell stereocilium organization (occurs in organ of Corti) [mutant phenotype: PMID 18339676]
- Ush1c has myosin tail binding [sequence orthology: PMID 23704327]
- Ush1c has protein binding; input Cdh23 [physical interaction: PMID 15590703]
- Ush1c has protein binding; input Anks4b [physical interaction: PMID 15461667]
- Ush1c has protein binding; input Myo7a [physical interaction: PMID 12485990]
- Ush1c has protein binding; input Pdzd7; occurs in retina [physical interaction: PMID 19028668]
- Ush1c has protein binding; input Pcdh15 [physical interaction: PMID 16481439]
- Ush1c has protein binding; input Ush1g [physical interaction: PMID 15590703]
- Ush1c has spectrin binding [sequence orthology: PMID 23704327]
Other statements:
- Ush1c (located in photoreceptor inner segment (part of retina)) [direct assay: PMID 17906286]
- Ush1c (located in photoreceptor inner segment) [direct assay: PMID 14578428]
- Ush1c (located in photoreceptor outer segment (part of retina)) [direct assay: PMID 17906286]
- Ush1c (located in photoreceptor outer segment) [direct assay: PMID 14578428]
- Ush1c (located in plasma membrane (part of cochlea; part of epithelial cell)) [direct assay: PMID 15461667]
- Ush1c (located in plasma membrane (part of cochlear duct epithelium; part of epithelial cell)) [direct assay: PMID 15461667]
- Ush1c (located in plasma membrane (part of epithelial cell; part of pancreas)) [direct assay: PMID 15461667]
- Ush1c (located in plasma membrane (part of epithelial cell; part of salivary gland)) [direct assay: PMID 15461667]
- Ush1c (located in plasma membrane (part of lung; part of epithelial cell)) [direct assay: PMID 15461667]
- Ush1c (located in plasma membrane (part of metanephros; part of epithelial cell)) [direct assay: PMID 15461667]
- Ush1c (located in stereocilium (part of cochlea; part of cochlear inner hair cell)) [direct assay: PMID 12485990]
- Ush1c (located in stereocilium (part of cochlear inner hair cell)) [direct assay: PMID 20016102]
- Ush1c (located in stereocilium (part of cochlear inner hair cell; part of organ of Corti)) [direct assay: PMID 12485990]
- Ush1c (located in stereocilium (part of cochlear outer hair cell; part of cochlea)) [direct assay: PMID 12485990]
- Ush1c (located in stereocilium (part of organ of Corti; part of cochlear outer hair cell)) [direct assay: PMID 12485990]
- Ush1c (located in stereocilium (part of vestibular hair cell; part of inner ear labyrinth)) [direct assay: PMID 12485990]
- Ush1c (located in stereocilium (part of vestibular hair cell; part of inner ear vestibular component)) [direct assay: PMID 12485990]
- Ush1c (located in synapse) [direct assay: PMID 14578428]
- Ush1c (located in upper tip-link density (part of cochlea; part of cochlear inner hair cell)) [direct assay: PMID 31448880]